Lipopolysaccharides (part 6 of 46)
Homo sapiens, Comparative Toxicogenomics Database, MeSH D008070

- fexofenadine inhibits the reaction [Lipopolysaccharides results in increased expression of CCL11 protein] (PMID 15460210)
- [S-(1,2-dichlorovinyl)cysteine affects the susceptibility to Lipopolysaccharides] which results in increased expression of CCL14 mRNA (PMID 35811015)
- [S-(1,2-dichlorovinyl)cysteine co-treated with Lipopolysaccharides] results in increased expression of CCL14 mRNA (PMID 35811015)
- [S-(1,2-dichlorovinyl)cysteine affects the susceptibility to Lipopolysaccharides] which results in increased expression of CCL15 mRNA (PMID 35811015)
- [S-(1,2-dichlorovinyl)cysteine co-treated with Lipopolysaccharides] results in increased expression of CCL15 mRNA (PMID 35811015)
- bardoxolone methyl inhibits the reaction [Lipopolysaccharides results in increased expression of CCL18 mRNA] (PMID 26918785)
- [S-(1,2-dichlorovinyl)cysteine affects the susceptibility to Lipopolysaccharides] which results in increased expression of CCL19 mRNA (PMID 35811015)
- [S-(1,2-dichlorovinyl)cysteine co-treated with Lipopolysaccharides] results in increased expression of CCL19 mRNA (PMID 35811015)
- 1,3-dimethylthiourea inhibits the reaction [Lipopolysaccharides results in increased expression of CCL2 protein] (PMID 17529908)
- 2-(2-amino-3-methoxyphenyl)-4H-1-benzopyran-4-one inhibits the reaction [Lipopolysaccharides results in increased expression of CCL2 mRNA] (PMID 26862037)
- 2-(2-amino-3-methoxyphenyl)-4H-1-benzopyran-4-one inhibits the reaction [Lipopolysaccharides results in increased expression of CCL2 protein] (PMID 26862037)
- 3,4,5,3',4'-pentachlorobiphenyl promotes the reaction [[Lipopolysaccharides co-treated with IFNG protein] results in increased expression of CCL2 mRNA] (PMID 30768972)
- 3-(4-methylphenylsulfonyl)-2-propenenitrile inhibits the reaction [Lipopolysaccharides results in increased expression of CCL2 mRNA] (PMID 26862037)
- 3-(4-methylphenylsulfonyl)-2-propenenitrile inhibits the reaction [Lipopolysaccharides results in increased expression of CCL2 protein] (PMID 26862037)
- 3-hydro-2,2,5,6-tetramethylpyrazine inhibits the reaction [Lipopolysaccharides results in increased expression of CCL2 mRNA] (PMID 36047112)
- 7-Ala-angiotensin (1-7) inhibits the reaction [diminazene aceturate inhibits the reaction [Lipopolysaccharides results in increased expression of CCL2 mRNA]] (PMID 26862037)
- 7-Ala-angiotensin (1-7) inhibits the reaction [diminazene aceturate inhibits the reaction [Lipopolysaccharides results in increased expression of CCL2 protein]] (PMID 26862037)
- Acetylcysteine inhibits the reaction [Lipopolysaccharides results in increased expression of CCL2 protein] (PMID 17529908)
- Aspirin inhibits the reaction [Lipopolysaccharides results in increased secretion of CCL2 protein] (PMID 24211328)
- bicalutamide inhibits the reaction [Dihydrotestosterone inhibits the reaction [Lipopolysaccharides results in increased expression of CCL2 mRNA]] (PMID 16317058)
- bisphenol A diglycidyl ether inhibits the reaction [Eicosapentaenoic Acid inhibits the reaction [Lipopolysaccharides results in increased expression of CCL2 mRNA]] (PMID 15698426)
- [Cadmium Chloride co-treated with Lipopolysaccharides] results in increased expression of CCL2 mRNA (PMID 26809137)
- Capsaicin promotes the reaction [Lipopolysaccharides results in increased secretion of CCL2 protein] (PMID 30244119)
- coagulin-L inhibits the reaction [Lipopolysaccharides results in increased expression of CCL2 protein] (PMID 27568862)
- cordycepin inhibits the reaction [Lipopolysaccharides results in increased expression of CCL2 mRNA] (PMID 28962083)
- Dexamethasone inhibits the reaction [Lipopolysaccharides results in increased expression of CCL2 protein] (PMID 27568862)
- dienogest inhibits the reaction [[Lipopolysaccharides co-treated with HMGB1 protein] results in increased expression of CCL2 protein] (PMID 22014880)
- Dihydrotestosterone inhibits the reaction [Lipopolysaccharides results in increased expression of CCL2 mRNA] (PMID 16317058)
- Dimethyl Sulfoxide inhibits the reaction [Lipopolysaccharides results in increased expression of CCL2 mRNA] (PMID 17529908)
- Dimethyl Sulfoxide inhibits the reaction [Lipopolysaccharides results in increased expression of CCL2 protein] (PMID 17529908)
- diminazene aceturate inhibits the reaction [Lipopolysaccharides results in increased expression of CCL2 mRNA] (PMID 26862037)
- diminazene aceturate inhibits the reaction [Lipopolysaccharides results in increased expression of CCL2 protein] (PMID 26862037)
- Dinoprostone inhibits the reaction [Indomethacin inhibits the reaction [Roflumilast inhibits the reaction [Lipopolysaccharides results in increased secretion of CCL2 protein]]] (PMID 21913898)
- Dinoprostone promotes the reaction [Roflumilast inhibits the reaction [Lipopolysaccharides results in increased secretion of CCL2 protein]] (PMID 21913898)
- Dinoprostone promotes the reaction [roflumilast N-oxide inhibits the reaction [Lipopolysaccharides results in increased secretion of CCL2 protein]] (PMID 21913898)
- Disulfiram inhibits the reaction [Lipopolysaccharides results in increased secretion of CCL2 protein] (PMID 32712770)
- Dobutamine inhibits the reaction [Lipopolysaccharides results in increased expression of CCL2 mRNA] (PMID 12818967)
- Dobutamine inhibits the reaction [Lipopolysaccharides results in increased expression of CCL2 protein] (PMID 12818967)
- Docosahexaenoic Acids inhibits the reaction [Lipopolysaccharides results in increased expression of CCL2 mRNA] (PMID 15698426)
- Docosahexaenoic Acids inhibits the reaction [Lipopolysaccharides results in increased expression of CCL2 protein] (PMID 15698426)
- Eicosapentaenoic Acid inhibits the reaction [Lipopolysaccharides results in increased expression of CCL2 mRNA] (PMID 15698426)
- Eicosapentaenoic Acid inhibits the reaction [Lipopolysaccharides results in increased expression of CCL2 protein] (PMID 15698426)
- euxanthone inhibits the reaction [Lipopolysaccharides results in increased expression of CCL2 protein] (PMID 34655103)
- fluridone inhibits the reaction [Lipopolysaccharides results in increased secretion of CCL2 protein] (PMID 24211328)
- Gentamicins inhibits the reaction [Lipopolysaccharides results in increased expression of CCL2 protein] (PMID 17699551)
- Gentamicins promotes the reaction [Lipopolysaccharides results in increased expression of CCL2 mRNA] (PMID 17699551)
- gingerenone A inhibits the reaction [Lipopolysaccharides results in increased expression of CCL2 mRNA] (PMID 28513976)
- gingerenone A inhibits the reaction [Lipopolysaccharides results in increased expression of CCL2 protein] (PMID 28513976)
- hesperetin inhibits the reaction [Lipopolysaccharides results in increased expression of CCL2 protein] (PMID 24707119)
- Indomethacin inhibits the reaction [Roflumilast inhibits the reaction [Lipopolysaccharides results in increased secretion of CCL2 protein]] (PMID 21913898)
- Lidocaine inhibits the reaction [Lipopolysaccharides results in increased expression of CCL2 mRNA] (PMID 14570645)
- Lidocaine inhibits the reaction [Lipopolysaccharides results in increased expression of CCL2 protein] (PMID 14570645)
- [Lipopolysaccharides co-treated with HMGB1 protein] results in increased expression of CCL2 protein (PMID 22014880)
- [Lipopolysaccharides co-treated with IFNG protein] results in increased expression of CCL2 mRNA (PMID 30768972)
- [Lipopolysaccharides co-treated with IL1B protein co-treated with TNF protein co-treated with IFNG protein] results in increased expression of CCL2 mRNA (PMID 21878375)
- [Lipopolysaccharides co-treated with IL1B protein co-treated with TNF protein co-treated with IFNG protein] results in increased secretion of CCL2 protein (PMID 21878375)
- Lipopolysaccharides promotes the reaction [Histamine results in increased expression of CCL2 protein] (PMID 11336536)
- Lipopolysaccharides results in increased expression of and results in increased secretion of CCL2 protein (PMID 21035309)
- Naloxone inhibits the reaction [Lipopolysaccharides results in increased expression of CCL2 protein] (PMID 17084265)
- oxybutynin inhibits the reaction [Lipopolysaccharides results in increased expression of CCL2 mRNA] (PMID 38009396)
- oxybutynin inhibits the reaction [Lipopolysaccharides results in increased expression of CCL2 protein] (PMID 38009396)
- phenethyl isothiocyanate inhibits the reaction [Lipopolysaccharides results in increased expression of CCL2 mRNA] (PMID 23724058)
- Phloretin inhibits the reaction [Lipopolysaccharides results in increased expression of CCL2 protein] (PMID 24707119)
- Progesterone inhibits the reaction [[Lipopolysaccharides co-treated with HMGB1 protein] results in increased expression of CCL2 protein] (PMID 22014880)
- pyrazolanthrone inhibits the reaction [Lipopolysaccharides results in increased expression of CCL2 mRNA] (PMID 26862037)
- pyrazolanthrone inhibits the reaction [Lipopolysaccharides results in increased expression of CCL2 protein] (PMID 26862037)
- Quercetin inhibits the reaction [Lipopolysaccharides results in increased expression of CCL2 mRNA] (PMID 21371465)
- Resveratrol inhibits the reaction [Lipopolysaccharides results in increased expression of CCL2 mRNA] (PMID 21371465, 24584901)
- Resveratrol inhibits the reaction [Lipopolysaccharides results in increased expression of CCL2 protein] (PMID 24584901, 24707119)
- Roflumilast inhibits the reaction [Lipopolysaccharides results in increased secretion of CCL2 protein] (PMID 21913898)
- roflumilast N-oxide inhibits the reaction [Lipopolysaccharides results in increased secretion of CCL2 protein] (PMID 21913898)
- S-(1,2-dichlorovinyl)cysteine inhibits the reaction [Lipopolysaccharides results in increased expression of CCL2 mRNA] (PMID 35811015)
- SB 203580 inhibits the reaction [Lipopolysaccharides results in increased expression of CCL2 mRNA] (PMID 26862037)
- SB 203580 inhibits the reaction [Lipopolysaccharides results in increased expression of CCL2 protein] (PMID 26862037)
- Silymarin inhibits the reaction [Lipopolysaccharides results in increased expression of CCL2 protein] (PMID 24707119)
- Simvastatin inhibits the reaction [Lipopolysaccharides results in increased expression of CCL2 protein] (PMID 15824212, 16443229)
- SMIM20 protein modified form inhibits the reaction [Lipopolysaccharides results in increased expression of CCL2 mRNA] (PMID 32017913)
- SMIM20 protein modified form inhibits the reaction [Lipopolysaccharides results in increased expression of CCL2 protein] (PMID 32017913)
- Sodium Benzoate inhibits the reaction [Lipopolysaccharides results in increased expression of CCL2 mRNA] (PMID 36849798)
- Telmisartan inhibits the reaction [Lipopolysaccharides results in increased expression of CCL2 mRNA] (PMID 22124178)
- Telmisartan inhibits the reaction [Lipopolysaccharides results in increased expression of CCL2 protein] (PMID 22124178)
- Zinc inhibits the reaction [Lipopolysaccharides results in increased expression of and results in increased secretion of CCL2 protein] (PMID 21035309)
- [Zinc Sulfate co-treated with Disulfiram] inhibits the reaction [Lipopolysaccharides results in increased secretion of CCL2 protein] (PMID 32712770)
- Ziram inhibits the reaction [Lipopolysaccharides results in increased secretion of CCL2 protein] (PMID 32712770)
- HNRNPD protein inhibits the reaction [Lipopolysaccharides results in increased expression of CCL20 mRNA] (PMID 21135123)
- [S-(1,2-dichlorovinyl)cysteine affects the susceptibility to Lipopolysaccharides] which results in increased expression of CCL20 mRNA (PMID 35811015)
- [S-(1,2-dichlorovinyl)cysteine co-treated with Lipopolysaccharides] results in increased expression of CCL20 mRNA (PMID 35811015)
- [usnic acid co-treated with Lipopolysaccharides] results in increased expression of CCL21 mRNA (PMID 22777745)
- 2'-hydroxyflavanone inhibits the reaction [Lipopolysaccharides results in increased secretion of CCL22 protein] (PMID 32800949)
- Lipopolysaccharides promotes the reaction [Shiga Toxin 2 results in increased secretion of CCL22 protein] (PMID 16366002)
- [S-(1,2-dichlorovinyl)cysteine co-treated with Lipopolysaccharides] results in increased expression of CCL22 mRNA (PMID 35811015)
- S-(1,2-dichlorovinyl)cysteine inhibits the reaction [Lipopolysaccharides results in increased expression of CCL22 mRNA] (PMID 35811015)
- [S-(1,2-dichlorovinyl)cysteine co-treated with Lipopolysaccharides] results in increased expression of CCL26 mRNA (PMID 35811015)
- [S-(1,2-dichlorovinyl)cysteine affects the susceptibility to Lipopolysaccharides] which results in increased expression of CCL28 mRNA (PMID 35811015)
- [S-(1,2-dichlorovinyl)cysteine co-treated with Lipopolysaccharides] results in decreased expression of CCL28 mRNA (PMID 35811015)
- 2,2',4,4'-tetrabromodiphenyl ether inhibits the reaction [Lipopolysaccharides results in increased secretion of CCL3 protein] (PMID 19211157)
- 3,4,5,3',4'-pentachlorobiphenyl promotes the reaction [[Lipopolysaccharides co-treated with IFNG protein] results in increased expression of CCL3 mRNA] (PMID 30768972)
- Albuterol inhibits the reaction [Lipopolysaccharides results in increased expression of CCL3 protein] (PMID 12818968)
- coagulin-L inhibits the reaction [Lipopolysaccharides results in increased expression of CCL3 protein] (PMID 27568862)
- Dexamethasone inhibits the reaction [Lipopolysaccharides results in increased expression of CCL3 protein] (PMID 27568862)
- Dinoprostone inhibits the reaction [Indomethacin inhibits the reaction [Roflumilast inhibits the reaction [Lipopolysaccharides results in increased secretion of CCL3 protein]]] (PMID 21913898)
- Dinoprostone promotes the reaction [Roflumilast inhibits the reaction [Lipopolysaccharides results in increased secretion of CCL3 protein]] (PMID 21913898)
- Dinoprostone promotes the reaction [roflumilast N-oxide inhibits the reaction [Lipopolysaccharides results in increased secretion of CCL3 protein]] (PMID 21913898)
- Dobutamine inhibits the reaction [Lipopolysaccharides results in increased expression of CCL3 protein] (PMID 12818968)
- honokiol inhibits the reaction [Lipopolysaccharides results in increased expression of CCL3 protein] (PMID 21147091)
- Ibuprofen inhibits the reaction [Lipopolysaccharides results in increased expression of CCL3 protein] (PMID 15263833)
- Indomethacin inhibits the reaction [Roflumilast inhibits the reaction [Lipopolysaccharides results in increased secretion of CCL3 protein]] (PMID 21913898)
- [Lipopolysaccharides co-treated with IFNG protein] results in increased expression of CCL3 mRNA (PMID 30768972)
- Roflumilast inhibits the reaction [Lipopolysaccharides results in increased secretion of CCL3 protein] (PMID 21913898)
- roflumilast N-oxide inhibits the reaction [Lipopolysaccharides results in increased secretion of CCL3 protein] (PMID 21913898)
- [S-(1,2-dichlorovinyl)cysteine affects the susceptibility to Lipopolysaccharides] which results in increased expression of CCL3 mRNA (PMID 35811015)
- [S-(1,2-dichlorovinyl)cysteine co-treated with Lipopolysaccharides] results in increased expression of CCL3 mRNA (PMID 35811015)
- [S-(1,2-dichlorovinyl)cysteine affects the susceptibility to Lipopolysaccharides] which results in increased expression of CCL3L3 mRNA (PMID 35811015)
- [S-(1,2-dichlorovinyl)cysteine co-treated with Lipopolysaccharides] results in increased expression of CCL3L3 mRNA (PMID 35811015)
- 2,2',4,4'-tetrabromodiphenyl ether inhibits the reaction [Lipopolysaccharides results in increased secretion of CCL4 protein] (PMID 19211157)
- 2'-hydroxyflavanone inhibits the reaction [Lipopolysaccharides results in increased secretion of CCL4 protein] (PMID 32800949)
- 3,4,5,3',4'-pentachlorobiphenyl promotes the reaction [[Lipopolysaccharides co-treated with IFNG protein] results in increased expression of CCL4 mRNA] (PMID 30768972)
- 6-formylindolo(3,2-b)carbazole inhibits the reaction [Lipopolysaccharides results in increased expression of CCL4 mRNA] (PMID 27783115)
- coagulin-L inhibits the reaction [Lipopolysaccharides results in increased expression of CCL4 protein] (PMID 27568862)
- Dexamethasone inhibits the reaction [Lipopolysaccharides results in increased expression of CCL4 protein] (PMID 27568862)
- Dinoprostone inhibits the reaction [Indomethacin inhibits the reaction [Roflumilast inhibits the reaction [Lipopolysaccharides results in increased secretion of CCL4 protein]]] (PMID 21913898)
- Dinoprostone promotes the reaction [Roflumilast inhibits the reaction [Lipopolysaccharides results in increased secretion of CCL4 protein]] (PMID 21913898)
- Dinoprostone promotes the reaction [roflumilast N-oxide inhibits the reaction [Lipopolysaccharides results in increased secretion of CCL4 protein]] (PMID 21913898)
- Indomethacin inhibits the reaction [Roflumilast inhibits the reaction [Lipopolysaccharides results in increased secretion of CCL4 protein]] (PMID 21913898)
- [Lipopolysaccharides co-treated with IFNG protein] results in increased expression of CCL4 mRNA (PMID 30768972)
- [Lipopolysaccharides co-treated with Tetradecanoylphorbol Acetate] results in increased expression of CCL4 mRNA (PMID 9122163)
- Particulate Matter inhibits the reaction [Lipopolysaccharides results in increased expression of CCL4 mRNA] (PMID 14966191)
- Roflumilast inhibits the reaction [Lipopolysaccharides results in increased secretion of CCL4 protein] (PMID 21913898)
- roflumilast N-oxide inhibits the reaction [Lipopolysaccharides results in increased secretion of CCL4 protein] (PMID 21913898)
- [S-(1,2-dichlorovinyl)cysteine affects the susceptibility to Lipopolysaccharides] which results in increased expression of CCL4 mRNA (PMID 35811015)
- [S-(1,2-dichlorovinyl)cysteine co-treated with Lipopolysaccharides] results in increased expression of CCL4 mRNA (PMID 35811015)
- Tetrachlorodibenzodioxin inhibits the reaction [Lipopolysaccharides results in increased expression of CCL4 mRNA] (PMID 27783115)
- [usnic acid co-treated with Lipopolysaccharides] results in increased expression of CCL4 mRNA (PMID 22777745)
- Vehicle Emissions inhibits the reaction [Lipopolysaccharides results in increased expression of CCL4 mRNA] (PMID 14966191)
- [S-(1,2-dichlorovinyl)cysteine affects the susceptibility to Lipopolysaccharides] which results in increased expression of CCL4L2 mRNA (PMID 35811015)
- [S-(1,2-dichlorovinyl)cysteine co-treated with Lipopolysaccharides] results in increased expression of CCL4L2 mRNA (PMID 35811015)
- 1,25-dihydroxyvitamin D inhibits the reaction [Lipopolysaccharides results in increased secretion of CCL5 protein] (PMID 16367934)
- Cadmium inhibits the reaction [Lipopolysaccharides results in increased expression of CCL5 mRNA] (PMID 27496894)
- coagulin-L inhibits the reaction [Lipopolysaccharides results in increased expression of CCL5 protein] (PMID 27568862)
- Dexamethasone inhibits the reaction [Lipopolysaccharides results in increased expression of CCL5 protein] (PMID 27568862)
- Dimethyl Sulfoxide inhibits the reaction [[Lipopolysaccharides co-treated with IL1B protein co-treated with TNF protein co-treated with IFNG protein] results in increased secretion of CCL5 protein] (PMID 21878375)
- fexofenadine inhibits the reaction [Lipopolysaccharides results in increased expression of CCL5 mRNA] (PMID 15460210)
- fexofenadine inhibits the reaction [Lipopolysaccharides results in increased expression of CCL5 protein] (PMID 15460210)
- hesperetin inhibits the reaction [Lipopolysaccharides results in increased expression of CCL5 protein] (PMID 24707119)
- [Homocysteine co-treated with Lipopolysaccharides] results in increased secretion of CCL5 protein (PMID 16225753)
- [Lipopolysaccharides co-treated with IL1B protein co-treated with TNF protein co-treated with IFNG protein] results in increased expression of CCL5 mRNA (PMID 21878375)
- Lipopolysaccharides promotes the reaction [Shiga Toxin 2 results in increased secretion of CCL5 protein] (PMID 16366002)
- Phloretin inhibits the reaction [Lipopolysaccharides results in increased expression of CCL5 protein] (PMID 24707119)
- Resveratrol inhibits the reaction [Lipopolysaccharides results in increased expression of CCL5 protein] (PMID 24707119)
- [S-(1,2-dichlorovinyl)cysteine affects the susceptibility to Lipopolysaccharides] which results in increased expression of CCL5 mRNA (PMID 35811015)
- [S-(1,2-dichlorovinyl)cysteine co-treated with Lipopolysaccharides] results in increased expression of CCL5 mRNA (PMID 35811015)
- Silymarin inhibits the reaction [Lipopolysaccharides results in increased expression of CCL5 protein] (PMID 24707119)
- 2'-hydroxyflavanone inhibits the reaction [Lipopolysaccharides results in increased secretion of CCL7 protein] (PMID 32800949)
- [nickel chloride co-treated with Lipopolysaccharides] results in increased secretion of CCL7 protein (PMID 18437699)
- [S-(1,2-dichlorovinyl)cysteine affects the susceptibility to Lipopolysaccharides] which results in increased expression of CCL7 mRNA (PMID 35811015)
- [S-(1,2-dichlorovinyl)cysteine co-treated with Lipopolysaccharides] results in increased expression of CCL8 mRNA (PMID 35811015)
- S-(1,2-dichlorovinyl)cysteine inhibits the reaction [Lipopolysaccharides results in increased expression of CCL8 mRNA] (PMID 35811015)
- [S-(1,2-dichlorovinyl)cysteine affects the susceptibility to Lipopolysaccharides] which results in increased expression of CCM2L mRNA (PMID 35811015)
- [S-(1,2-dichlorovinyl)cysteine co-treated with Lipopolysaccharides] results in increased expression of CCM2L mRNA (PMID 35811015)
- [NAT10 protein affects the susceptibility to Lipopolysaccharides] which affects the expression of CCN1 mRNA (PMID 35877022)
- Plant Extracts affects the reaction [Lipopolysaccharides affects the expression of CCN1 mRNA] (PMID 28070326)
- [S-(1,2-dichlorovinyl)cysteine affects the susceptibility to Lipopolysaccharides] which results in increased expression of CCN1 mRNA (PMID 35811015)
- Lipopolysaccharides inhibits the reaction [Curcumin results in decreased expression of CCN2 mRNA] (PMID 17965732)
- [NAT10 protein affects the susceptibility to Lipopolysaccharides] which affects the expression of CCN2 mRNA (PMID 35877022)
- S-(1,2-dichlorovinyl)cysteine inhibits the reaction [Lipopolysaccharides results in increased expression of CCN2 mRNA] (PMID 35811015)
- [S-(1,2-dichlorovinyl)cysteine affects the susceptibility to Lipopolysaccharides] which results in increased expression of CCN4 mRNA (PMID 35811015)
- [S-(1,2-dichlorovinyl)cysteine co-treated with Lipopolysaccharides] results in decreased expression of CCN4 mRNA (PMID 35811015)
- [S-(1,2-dichlorovinyl)cysteine affects the susceptibility to Lipopolysaccharides] which results in increased expression of CCNA1 mRNA (PMID 35811015)
- Plant Extracts affects the reaction [Lipopolysaccharides affects the expression of CCNA2 mRNA] (PMID 28070326)
- [NAT10 protein affects the susceptibility to Lipopolysaccharides] which affects the expression of CCNB1 mRNA (PMID 35877022)
- [S-(1,2-dichlorovinyl)cysteine affects the susceptibility to Lipopolysaccharides] which results in increased expression of CCNB3 mRNA (PMID 35811015)
- [usnic acid co-treated with Lipopolysaccharides] results in decreased expression of CCNC mRNA (PMID 22777745)
- HIPK1 protein inhibits the reaction [MIR335 mRNA inhibits the reaction [Lipopolysaccharides results in decreased expression of CCND1 protein]] (PMID 36052886)
- MIR22 inhibits the reaction [Quercetin inhibits the reaction [Lipopolysaccharides results in decreased expression of CCND1 protein]] (PMID 32329368)
- MIR335 mRNA inhibits the reaction [Lipopolysaccharides results in decreased expression of CCND1 protein] (PMID 36052886)
- Quercetin inhibits the reaction [Lipopolysaccharides results in decreased expression of CCND1 protein] (PMID 32329368)
- ZNF644 mRNA alternative form inhibits the reaction [MIR335 mRNA inhibits the reaction [Lipopolysaccharides results in decreased expression of CCND1 protein]] (PMID 36052886)
- ZNF644 mRNA alternative form promotes the reaction [Lipopolysaccharides results in decreased expression of CCND1 protein] (PMID 36052886)
- [S-(1,2-dichlorovinyl)cysteine affects the susceptibility to Lipopolysaccharides] which results in increased expression of CCND2 mRNA (PMID 35811015)
- [S-(1,2-dichlorovinyl)cysteine affects the susceptibility to Lipopolysaccharides] which results in increased expression of CCNE2 mRNA (PMID 35811015)
- Plant Extracts affects the reaction [Lipopolysaccharides affects the expression of CCNL2 mRNA] (PMID 28070326)
- [S-(1,2-dichlorovinyl)cysteine affects the susceptibility to Lipopolysaccharides] which results in increased expression of CCNO mRNA (PMID 35811015)
- [S-(1,2-dichlorovinyl)cysteine co-treated with Lipopolysaccharides] results in increased expression of CCR10 mRNA (PMID 35811015)
- [S-(1,2-dichlorovinyl)cysteine affects the susceptibility to Lipopolysaccharides] which results in increased expression of CCR2 mRNA (PMID 35811015)
- [S-(1,2-dichlorovinyl)cysteine co-treated with Lipopolysaccharides] results in decreased expression of CCR2 mRNA (PMID 35811015)
- Sevoflurane inhibits the reaction [Lipopolysaccharides results in increased expression of CCR2 mRNA] (PMID 35953652)
- S-(1,2-dichlorovinyl)cysteine inhibits the reaction [Lipopolysaccharides results in increased expression of CCR4 mRNA] (PMID 35811015)
- bardoxolone methyl promotes the reaction [Lipopolysaccharides results in increased expression of CCR5 mRNA] (PMID 26918785)
- HNRNPD protein inhibits the reaction [Lipopolysaccharides results in increased expression of CCR7 mRNA] (PMID 21135123)
- [Lipopolysaccharides co-treated with 6-formylindolo(3,2-b)carbazole] results in decreased expression of CCR7 protein (PMID 27783115)
- [Lipopolysaccharides co-treated with indole-3-carbinol] results in decreased expression of CCR7 protein (PMID 27783115)
- [Lipopolysaccharides co-treated with Tetrachlorodibenzodioxin] affects the expression of CCR7 protein (PMID 27783115)
- [S-(1,2-dichlorovinyl)cysteine co-treated with Lipopolysaccharides] results in increased expression of CCR7 mRNA (PMID 35811015)
- S-(1,2-dichlorovinyl)cysteine inhibits the reaction [Lipopolysaccharides results in increased expression of CCR7 mRNA] (PMID 35811015)
- [NAT10 protein affects the susceptibility to Lipopolysaccharides] which affects the expression of CCT8 mRNA (PMID 35877022)
- [S-(1,2-dichlorovinyl)cysteine co-treated with Lipopolysaccharides] results in decreased expression of CD101 mRNA (PMID 35811015)
- 2-(2-amino-3-methoxyphenyl)-4H-1-benzopyran-4-one inhibits the reaction [Lipopolysaccharides results in increased expression of CD14 protein] (PMID 18180316)
- 2,5-dimethyl-4-benzoquinone inhibits the reaction [Lipopolysaccharides results in increased expression of CD14 protein] (PMID 31935363)
- 2-tert-butyl-4-quinone inhibits the reaction [Lipopolysaccharides results in increased expression of CD14 protein] (PMID 31935363)
- [alfacalcidol co-treated with Lipopolysaccharides] results in increased expression of CD14 protein (PMID 15946915)
- BAY 11-7085 inhibits the reaction [Lipopolysaccharides results in increased expression of CD14 protein] (PMID 18180316)
- CD14 protein affects the reaction [Glucose promotes the reaction [Lipopolysaccharides results in increased secretion of MMP1 protein]] (PMID 18180316)
- Curcumin inhibits the reaction [Glucose promotes the reaction [Lipopolysaccharides results in increased expression of CD14 protein]] (PMID 18180316)
- Curcumin inhibits the reaction [Lipopolysaccharides results in increased expression of CD14 protein] (PMID 18180316)
- Glucose promotes the reaction [Lipopolysaccharides results in increased expression of CD14 protein] (PMID 18180316)
- [LY96 protein results in increased expression of CD14 mRNA] which results in increased susceptibility to Lipopolysaccharides (PMID 20700758)
- phenylbenzoquinone inhibits the reaction [Lipopolysaccharides results in increased expression of CD14 protein] (PMID 31935363)
- pyrazolanthrone inhibits the reaction [Lipopolysaccharides results in increased expression of CD14 protein] (PMID 18180316)
- [Resveratrol co-treated with Lipopolysaccharides] results in increased expression of CD14 protein (PMID 15135313)
- [S-(1,2-dichlorovinyl)cysteine affects the susceptibility to Lipopolysaccharides] which results in increased expression of CD14 mRNA (PMID 35811015)
- [S-(1,2-dichlorovinyl)cysteine co-treated with Lipopolysaccharides] results in decreased expression of CD14 mRNA (PMID 35811015)
- SB 203580 inhibits the reaction [Lipopolysaccharides results in increased expression of CD14 protein] (PMID 18180316)
- thymoquinone inhibits the reaction [Lipopolysaccharides results in increased expression of CD14 protein] (PMID 31935363)
- bardoxolone methyl inhibits the reaction [Lipopolysaccharides results in increased expression of CD163 mRNA] (PMID 26918785)
- bardoxolone methyl inhibits the reaction [Lipopolysaccharides results in increased expression of CD163 protein] (PMID 26918785)
- [S-(1,2-dichlorovinyl)cysteine affects the susceptibility to Lipopolysaccharides] which results in increased expression of CD180 mRNA (PMID 35811015)
- [S-(1,2-dichlorovinyl)cysteine co-treated with Lipopolysaccharides] results in decreased expression of CD180 mRNA (PMID 35811015)
- [S-(1,2-dichlorovinyl)cysteine affects the susceptibility to Lipopolysaccharides] which results in increased expression of CD19 mRNA (PMID 35811015)
- Lipopolysaccharides inhibits the reaction [[CSF2 protein co-treated with IL4 protein] results in increased expression of CD1A protein] (PMID 18390722)
- [S-(1,2-dichlorovinyl)cysteine co-treated with Lipopolysaccharides] results in decreased expression of CD1A mRNA (PMID 35811015)
